Relations of Homo sapiens MT-ATP6 in Comparative Toxicogenomics Database, through Pathway Commons
This database curates links between chemicals and genes. Its gene-to-gene pairs are inferred by rule, often only because both genes are linked to the same chemical, so the cited papers may not show a direct effect.

MT-ATP6 has its expression controlled by INS; MAOA [PMID 35202708]; SIRT3 [PMID 34780879].
MT-ATP6 has its state changed by ADIPOQ [PMID 19081562, 21034808]; AKR1C3 [PMID 19010312, 20036328, 21034808]; BMP15 [PMID 21034808, 22366471]; BMP2 [PMID 21034808, 23313114]; CGA [PMID 19501113, 20378682, 21034808, 22451503]; CGB3 [PMID 8263139, 18191855, 19368227, 20130263, 21034808, 22429990 and 2 more]; CGB5 [PMID 8263139, 18191855, 19368227, 20130263, 21034808, 22429990 and 2 more]; CGB8 [PMID 8263139, 18191855, 19368227, 20130263, 21034808, 22429990 and 2 more]; COMT [PMID 15288375, 21034808]; CYP19A1 [PMID 9435150, 16024248, 16030167, 16054388, 16569475, 21034808 and 4 more]; CYP1A1 [PMID 21034808, 31374317]; CYP2C19 [PMID 9714305, 21034808]; ESR1 [PMID 16061840, 21034808]; ESRRA [PMID 20351196, 21034808]; FGF8 [PMID 21034808]; FGF9 [PMID 21034808, 22798350]; FSHB [PMID 8263139, 17028438, 18535249, 19081562, 19501113, 21034808 and 12 more]; GDF9 [PMID 21034808, 22366471]; HSD17B1 [PMID 16054388, 18855374, 21034808]; HSD17B12 [PMID 16166196, 17280614, 17641292, 21034808]; HSD17B2 [PMID 16054388, 21034808]; HSD17B4 [PMID 16054388, 21034808]; HSD17B7 [PMID 16054388, 21034808]; IGF1 [PMID 17656051, 19081562, 21034808, 21239528, 21315524, 22798350 and 2 more]; IGF2 [PMID 21034808, 24055520].
MT-ATP6 has its state changed by LHB [PMID 8263139, 19394185, 21034808, 23433069]; NAMPT [PMID 21034808, 23315983]; PRL [PMID 2943108, 12650681, 21034808]; SULT1E1 [PMID 21034808]; TGFB1 [PMID 18635743, 21034808]; TNF [PMID 16030167, 21034808].
MT-ATP6 is affected by 17alpha-ethynylestradiol [PMID 9886577]; 17beta-estradiol; 17beta-hydroxy-17-methylestra-4,9,11-trien-3-one [PMID 17010196]; 2-hydroxy-17beta-estradiol [PMID 9886577]; 3-chloropropane-1,2-diol [PMID 27732882, 30107153]; 4,4'-sulfonyldiphenol [PMID 31945527]; 4-hydroxy-17beta-estradiol [PMID 9886577]; 5-fluorouracil [PMID 16391804]; Arsenic Trioxide [PMID 14703492, 15949261]; Delta(9)-tetrahydrocannabinol [PMID 29691375]; Di-n-octyl phthalate [PMID 34822940]; N-methyl-4-phenylpyridinium [PMID 24810058, 36858342]; aristolochic acid A [PMID 33212167]; atrazine [PMID 22378314, 27114639]; azoxystrobin [PMID 32339800]; beauvericin [PMID 29203277, 31100301, 34015425]; bis(2-ethylhexyl) phthalate [PMID 34822940]; bisphenol A [PMID 25047013, 25181051, 31387175, 33670352, 34186417, 34973380 and 1 more]; clorgyline [PMID 35202708]; doxorubicin [PMID 29803840]; enniatin [PMID 30227181, 31100301, 31904472, 34015425, 36016515]; fluoride salt [PMID 34780879]; hydrogen peroxide [PMID 35202708]; irinotecan [PMID 16391804]; ivermectin [PMID 32959892].
MT-ATP6 is affected by lipopolysaccharide [PMID 31059760]; metformin [PMID 36764371]; methylparaben [PMID 31745603]; ochratoxin A [PMID 34015425]; paracetamol [PMID 31059760, 33387578]; rotenone [PMID 29955902]; sarpogrelate [PMID 35202708]; tetrachloromethane [PMID 35202708]; thapsigargin [PMID 22378314]; tunicamycin [PMID 22378314]; urethane [PMID 28818685]; valproic acid [PMID 23179753, 29501571]; vanillic acid [PMID 36764371]; zearalenone [PMID 34015425]; zidovudine [PMID 16894629].